Gene set: MA_ROOT_LIGHT_UP
Species: Arabidopsis thaliana
Database: PlantGSEA
Description: Light up-regulated in Root (TableS6 PubmedID:15888681)
Collection: Literature

Genes (470):
4CL3, ABC1, ABCI20, ABCI21, ACHT2, ACP4, ACS6, ADG1, AGP20, AMSH2, ANNAT1, ANTR2, AOC3, AOR, AOS, ARF8, AT1G01100, AT1G04330, AT1G04430, AT1G04490, AT1G05210, AT1G05550, AT1G07070, AT1G07135, AT1G08400,
AT1G09160, AT1G10455, AT1G11670, AT1G11690, AT1G13930, AT1G13970, AT1G14060, AT1G14200, AT1G16000, AT1G16630, AT1G16960, AT1G20680, AT1G23330, AT1G23750, AT1G29470, AT1G31510, AT1G31710, AT1G32220, AT1G32430, AT1G35250, AT1G42480, AT1G48750, AT1G49290, AT1G49940, AT1G53760,
AT1G54240, AT1G55210, AT1G56660, AT1G56670, AT1G59725, AT1G59860, AT1G60770, AT1G61890, AT1G61930, AT1G62975, AT1G63720, AT1G64590, AT1G64650, AT1G64880, AT1G66760, AT1G67360, AT1G70480, AT1G70950, AT1G78560, AT1G79470, AT2G01250, AT2G15440, AT2G16005, AT2G16660, AT2G17170,
AT2G18210, AT2G18370, AT2G18400, AT2G18410, AT2G19000, AT2G19310, AT2G19740, AT2G20450, AT2G20470, AT2G21960, AT2G22760, AT2G22930, AT2G23120, AT2G25920, AT2G27080, AT2G27710, AT2G29500, AT2G32060, AT2G32730, AT2G33200, AT2G33620, AT2G34050, AT2G34610, AT2G35120, AT2G35450,
AT2G35790, AT2G36170, AT2G41800, AT2G42110, AT2G42710, AT2G42760, AT2G43480, AT2G43550, AT2G44120, AT2G44940, AT2G45750, AT2G47890, AT2G47950, AT2G48090, AT3G01830, AT3G03060, AT3G05060, AT3G06700, AT3G07750, AT3G08990, AT3G09200, AT3G10470, AT3G10930, AT3G12370, AT3G15530,
AT3G16080, AT3G16780, AT3G17270, AT3G18940, AT3G19330, AT3G19370, AT3G22690, AT3G23170, AT3G23390, AT3G23530, AT3G24830, AT3G25190, AT3G27540, AT3G27640, AT3G28900, AT3G32090, AT3G44590, AT3G44870, AT3G45160, AT3G47540, AT3G49160, AT3G49960, AT3G50300, AT3G50800, AT3G51450,
AT3G52390, AT3G52740, AT3G54250, AT3G55605, AT3G55750, AT3G57450, AT3G57540, AT3G58140, AT3G58550, AT3G61100, AT3G61820, AT4G00810, AT4G10620, AT4G11190, AT4G11210, AT4G11320, AT4G11990, AT4G12520, AT4G12600, AT4G13010, AT4G13550, AT4G14320, AT4G14420, AT4G15000, AT4G19360,
AT4G20220, AT4G20430, AT4G20760, AT4G22460, AT4G23620, AT4G23680, AT4G24110, AT4G24140, AT4G24340, AT4G24380, AT4G24830, AT4G25890, AT4G26210, AT4G27720, AT4G28840, AT4G28940, AT4G29680, AT4G29690, AT4G29700, AT4G29780, AT4G30650, AT4G32330, AT4G32605, AT4G33550, AT4G33560,
AT4G37700, AT5G02050, AT5G02610, AT5G04000, AT5G04120, AT5G05960, AT5G07030, AT5G09480, AT5G12110, AT5G12950, AT5G14110, AT5G14580, AT5G15520, AT5G16250, AT5G17000, AT5G17460, AT5G17780, AT5G22020, AT5G22310, AT5G23370, AT5G23820, AT5G26250, AT5G26260, AT5G26800, AT5G28590,
AT5G36200, AT5G37550, AT5G37990, AT5G38000, AT5G38010, AT5G38020, AT5G42860, AT5G43150, AT5G43420, AT5G43620, AT5G43690, AT5G44350, AT5G44840, AT5G47980, AT5G52020, AT5G52140, AT5G52280, AT5G52650, AT5G53650, AT5G55560, AT5G56260, AT5G56940, AT5G59480, AT5G59850, AT5G60670,
AT5G61110, AT5G62350, AT5G62360, AT5G63380, AT5G64670, AT5G65360, AT5G65470, AT5G66230, ATGSTF13, AtIPCS1, ATLP-1, ATSDI1, BAG6, BAT5, BBX29, BME3, BOR4, BPC3, BS1, CAM8, CB5-C, CBL1, CCR2, CEL5, CHX16,
CKS2, CNX1, COR413-PM1, COR47, CPN60A, CSLA02, CYP708A2, CYP716A2, CYP71A19, CYP71B37, CYP79B3, CYP81F4, CYP83A1, DEG9, DHAR1, DMT2, DPE2, DR4, DREB2A, ELF4, EMB1080, emb1381, EMB3012, EMB3105, ENODL15,
ERD4, ERF5, ERG28, ESL1, EXLA2, EXPB3, FACT, FIB4, FKBP53, FLA16, FMO GS-OX1, FSD2, FTSH8, FUC95A, FZR3, GALS1, GAUT9, GCL1, GGR, GLDH, GRP4, GRX480, GS1, GSTU20, GSTU26,
GT18, GXM2, HA11, HAK5, HAM4, HBP1, HDA3, HDT4, HSFA2, HSP101, HSP17.4, HSP70, HVA22H, ICK5, ICS2, IGMT5, ILL6, IMK2, IMPA-7, IMS2, IPMI2, JAL22, JAZ10, JAZ5, JAZ6,
KAI2, KIN2, LAC1, LBD25, LCR68, LOX1, LPA66, LSM8, LYK5, LYM1, MAN7, MAPKKK14, MBF1C, MC7, MDHAR, MEE25, MGD1, mMDH1, MOD1, MORF6, MRU1, MS2, MSRB5, MTHSC70-2, MYB34,
MYB77, MYB97, NP3, NPH3, NPY4, NRS/ER, NRT1.5, NSP1, NSP4, NUDT4, NUDX19, PAP2, PCNA1, PDCB1, PDF2.5, PDH-E1 BETA, PDIL1-3, PHO1;H1, PHR1, PHS1, PI, PLAT2, PLC1, PME1, PMH1,
PNM1, PPa3, PRA1.B4, PRXQ, PSBO1, PSBR, PSBY, PSRP6, PUB23, RABH1e, RAC6, RACK1C_AT, RAV2, RHA2B, RHS12, RID3, RING1, ROC1, RPA70B, RPL3B, RPS15, rps15ae, RRTF1, RSL1, RUXF,
SAH7, SCPL11, scpl29, scpl46, SDHAF2, SERAT1;1, SIP1, SIP2, sks16, SP1L2, SPA1, SQE3, STZ, SULTR1;3, SYP131, SZF1, TCH2, THAS1, TIFY7, TIL, TIM10, TOM6, TPS-CIN, TPX2, TRM10,
TROL, TT4, TT8, TTL1, TUB1, UBC29, UBQ1, UBQ6, UCP5, UDG4, UGT71B8, UKL4, UMAMIT14, VIM3, VSP1, VSP2, WOX7, XF1, XT2, XTH18
